prenylated FMNH2 biosynthesis (MetaCyc pathway; reactions matched in BKMS-react)

- flavin prenyltransferase (EC 2.5.1.129) [Saccharomyces cerevisiae S288C PAD1; Escherichia coli K-12 ubiX; Bacillus subtilis subsp. subtilis str. 168 bsdB]: dimethylallyl phosphate + FMNH2 = prenylated FMNH2 + phosphate
   note: natural substrates
   ids: MetaCyc RXN-16937; BRENDA BR51527
-  (EC 2.7.1); isopentenyl phosphate kinase (EC 2.7.4.26) [Arabidopsis thaliana IPK]: ATP + dimethyl allylalcohol = ADP + dimethylallyl phosphate
   note: natural substrates
   ids: MetaCyc RXN0-7298; BRENDA BS418470
-  (EC 3.6.1);  (EC 3.1.3.af): Dimethylallyl diphosphate + H2O <=> Dimethylallyl phosphate + Orthophosphate
   note: natural substrates
   ids: MetaCyc RXN0-7309
Gene names in square brackets are Swiss-Prot proteins with that EC number.